The biologically relevant candidate genes selected in this pharmacogenomic study
Cyclosporine and methotrexate-related pharmacogenomic predictors of acute graft-versus-host disease. Isabelle Laverdière, et al. Haematologica. 2015 Feb;100(2):275-283. PMC4803136, F1

Schematic representation of the biologically relevant candidate genes selected in this pharmacogenomic study. Candidate genes screened in the exploratory cohort are circled: red, genes of the pharmacodynamic pathways of methotrexate; purple: genes of the pharmacodynamic pathway of cyclosporine A. Genes that are involved in pharmacokinetics pathways of methotrexate and/or cyclosporine A are circled in blue. Mtx: methotrexate; Mtx-PGS: methotrexate polyglutamates; CsA: cyclosporine A; AMP: adenosine monophosphate; ADORA2a: adenosine receptors; ATIC: aminoimidazole carboxamide ribonucleotide transformylase/inosine monophosphate cyclohydrolase; ABC: ATP-binding cassette (including ABCC1, ABCC2, ABCB1, ABCG2); DHFR: dihydrofolate reductase; EEF1A1: eukaryotic translation elongation factor 1 alpha 1; FPGS: folylpolyglutamyl synthase; GGF: γ-glutamylhydrolase; IMP: inosine monophosphate; MTHFD1: methylenetetrahydrofolate dehydrogenase; MTHFR: methylenetrahydrofolate reductase; SHMT1: serine hydroxymethyltransferase; TYMS: thymidylate synthase; SAH: S-adenosylhomocysteine; SAM: S-adenosylmethionine; SLC19A1: solute carrier 19A1; THF: tetrahydrofolate; UGT1A: UDP-glucuronosyltransferase 1A; Cn: calcineurin; CaM: calmodulin; IL: interleukin; NFAT: nuclear factor of activated T cells; TNF-a: tumor necrosis factor-alpha; INF-γ: interferon-gamma; CYP3A4/5: CYP3A4 cytochrome P450, family 3, subfamily A, polypeptide 4 and 5.

Possible Homo sapiens genes, matched automatically to the figure's text: SLC19A1, FPGS, GGH, IL2, DHFR, TYMS, ATIC, MTHFD1, MTHFR, SHMT1, UGT1A, EEF1A1, ADORA2A
